APICAL_MERISTEM
Arabidopsis thaliana, PlantGSEA

PO:0020144 apical meristem

Collection: other

Genes (37):
- AVP1 (Inorganic H pyrophosphatase family protein)
- LYK4 (protein kinase family protein / peptidoglycan-binding LysM domain-containing protein)
- PP2CA (protein phosphatase 2CA)
- GRF1 (general regulatory factor 1)
- DPB2 (DNA polymerase epsilon subunit B2)
- SKP2B (RNI-like superfamily protein)
- CKS1 (cyclin-dependent kinase-subunit 1)
- SK9 (SKP1-like 9)
- GRF2 (general regulatory factor 2)
- FPF1 (flowering promoting factor 1)
- GRF5
- ARF4 (auxin response factor 4)
- CLV3 (CLAVATA3)
- GRF6
- GRF4 (growth-regulating factor 4)
- CAX2 (cation exchanger 2)
- CLV1 (Leucine-rich receptor-like protein kinase family protein)
- GRF8 (general regulatory factor 8)
- YUC1 (Flavin-binding monooxygenase family protein)
- GRF3 (general regulatory factor 3)
- FAS1 (chromatin assembly factor-1 (FASCIATA1) (FAS1))
- BR6OX2 (brassinosteroid-6-oxidase 2)
- GRP2 (glycine rich protein 2)
- ENP (Phototropic-responsive NPH3 family protein)
- RR5 (response regulator 5)
- YUC4 (Flavin-binding monooxygenase family protein)
- CUC2 (NAC (No Apical Meristem) domain transcriptional regulator superfamily protein)
- HSD1 (hydroxysteroid dehydrogenase 1)
- XTH24 (xyloglucan endotransglucosylase/hydrolase 24)
- CLV2 (Leucine-rich repeat (LRR) family protein)
- GRF7 (growth-regulating factor 7)
- QQT1 (P-loop containing nucleoside triphosphate hydrolases superfamily protein)
- RPS5A (ribosomal protein 5A)
- ERF1-1 (eukaryotic release factor 1-1)
- ETT (Transcriptional factor B3 family protein / auxin-responsive factor AUX/IAA-like protein)
- PIE1 (SNF2 domain-containing protein / helicase domain-containing protein)
- ECR1 (E1 C-terminal related 1)
